Subunit: UBE2L6
Organism: Homo sapiens

Complexes listed under this subunit:
1. UBE2L6 x2 [PDB; PDB:1wzv]